5-(3-methoxy-5-(4-methoxystyryl)phenoxy)-2,2-dimethylpentanoic acid
Mus musculus, Comparative Toxicogenomics Database, MeSH C000598659

Interactions in context:
- 5-(3-methoxy-5-(4-methoxystyryl)phenoxy)-2,2-dimethylpentanoic acid analog inhibits the reaction [[Methionine deficiency co-treated with Choline deficiency] results in increased expression of COL1A1 mRNA] (PMID 30745416)
- 5-(3-methoxy-5-(4-methoxystyryl)phenoxy)-2,2-dimethylpentanoic acid analog inhibits the reaction [[Methionine deficiency co-treated with Choline deficiency] results in increased expression of FASN mRNA] (PMID 30745416)
- 5-(3-methoxy-5-(4-methoxystyryl)phenoxy)-2,2-dimethylpentanoic acid analog inhibits the reaction [[Methionine deficiency co-treated with Choline deficiency] results in increased expression of FASN protein] (PMID 30745416)
- 5-(3-methoxy-5-(4-methoxystyryl)phenoxy)-2,2-dimethylpentanoic acid analog inhibits the reaction [Dietary Fats results in increased expression of IL10 protein] (PMID 30745416)
- 5-(3-methoxy-5-(4-methoxystyryl)phenoxy)-2,2-dimethylpentanoic acid analog inhibits the reaction [[Methionine deficiency co-treated with Choline deficiency] results in increased expression of IL10 protein] (PMID 30745416)
- 5-(3-methoxy-5-(4-methoxystyryl)phenoxy)-2,2-dimethylpentanoic acid analog inhibits the reaction [Dietary Fats results in increased expression of IL6 protein] (PMID 30745416)
- 5-(3-methoxy-5-(4-methoxystyryl)phenoxy)-2,2-dimethylpentanoic acid analog inhibits the reaction [[Methionine deficiency co-treated with Choline deficiency] results in increased expression of IL6 protein] (PMID 30745416)
- 5-(3-methoxy-5-(4-methoxystyryl)phenoxy)-2,2-dimethylpentanoic acid analog inhibits the reaction [[Methionine deficiency co-treated with Choline deficiency] results in increased expression of SCD1 mRNA] (PMID 30745416)
- 5-(3-methoxy-5-(4-methoxystyryl)phenoxy)-2,2-dimethylpentanoic acid analog inhibits the reaction [[Methionine deficiency co-treated with Choline deficiency] results in increased expression of SCD1 protein] (PMID 30745416)
- 5-(3-methoxy-5-(4-methoxystyryl)phenoxy)-2,2-dimethylpentanoic acid analog inhibits the reaction [[Methionine deficiency co-treated with Choline deficiency] results in increased expression of SREBF1 mRNA] (PMID 30745416)
- 5-(3-methoxy-5-(4-methoxystyryl)phenoxy)-2,2-dimethylpentanoic acid analog inhibits the reaction [[Methionine deficiency co-treated with Choline deficiency] results in increased expression of SREBF1 protein] (PMID 30745416)
- 5-(3-methoxy-5-(4-methoxystyryl)phenoxy)-2,2-dimethylpentanoic acid analog inhibits the reaction [[Methionine deficiency co-treated with Choline deficiency] results in increased expression of TIMP1 mRNA] (PMID 30745416)
- 5-(3-methoxy-5-(4-methoxystyryl)phenoxy)-2,2-dimethylpentanoic acid analog inhibits the reaction [[Methionine deficiency co-treated with Choline deficiency] results in increased expression of TIMP1 protein] (PMID 30745416)
- 5-(3-methoxy-5-(4-methoxystyryl)phenoxy)-2,2-dimethylpentanoic acid analog inhibits the reaction [Dietary Fats results in increased expression of TNF protein] (PMID 30745416)
- 5-(3-methoxy-5-(4-methoxystyryl)phenoxy)-2,2-dimethylpentanoic acid analog inhibits the reaction [[Methionine deficiency co-treated with Choline deficiency] results in increased expression of TNF protein] (PMID 30745416)
- 5-(3-methoxy-5-(4-methoxystyryl)phenoxy)-2,2-dimethylpentanoic acid analog inhibits the reaction [[Methionine deficiency co-treated with Choline deficiency] results in increased expression of VCAM1 mRNA] (PMID 30745416)
- 5-(3-methoxy-5-(4-methoxystyryl)phenoxy)-2,2-dimethylpentanoic acid analog inhibits the reaction [[Methionine deficiency co-treated with Choline deficiency] results in increased expression of VCAM1 protein] (PMID 30745416)

Effects on cell and tissue processes:
- [5-(3-methoxy-5-(4-methoxystyryl)phenoxy)-2,2-dimethylpentanoic acid analog results in increased activation of protein kinase activity] which results in increased acetyl-CoA carboxylase activity, in Liver (PMID 30745416)
- 5-(3-methoxy-5-(4-methoxystyryl)phenoxy)-2,2-dimethylpentanoic acid analog results in increased activation of protein kinase activity, in Liver (PMID 30745416)
- [5-(3-methoxy-5-(4-methoxystyryl)phenoxy)-2,2-dimethylpentanoic acid analog results in increased activation of protein kinase activity] which results in increased AMP-activated protein kinase activity, in Liver (PMID 30745416)
- 5-(3-methoxy-5-(4-methoxystyryl)phenoxy)-2,2-dimethylpentanoic acid analog inhibits the reaction [Dietary Fats results in decreased cholesterol homeostasis], in Liver (PMID 30745416)
- 5-(3-methoxy-5-(4-methoxystyryl)phenoxy)-2,2-dimethylpentanoic acid analog inhibits the reaction [Dietary Fats results in decreased cholesterol homeostasis], in Serum (PMID 30745416)
- 5-(3-methoxy-5-(4-methoxystyryl)phenoxy)-2,2-dimethylpentanoic acid analog inhibits the reaction [[Dietary Fats results in decreased cholesterol homeostasis] which results in decreased abundance of Cholesterol, HDL], in Serum (PMID 30745416)
- 5-(3-methoxy-5-(4-methoxystyryl)phenoxy)-2,2-dimethylpentanoic acid analog inhibits the reaction [[Dietary Fats results in decreased cholesterol homeostasis] which results in increased abundance of Cholesterol], in Liver (PMID 30745416)
- 5-(3-methoxy-5-(4-methoxystyryl)phenoxy)-2,2-dimethylpentanoic acid analog inhibits the reaction [[Dietary Fats results in decreased cholesterol homeostasis] which results in increased abundance of Cholesterol], in Serum (PMID 30745416)
- 5-(3-methoxy-5-(4-methoxystyryl)phenoxy)-2,2-dimethylpentanoic acid analog inhibits the reaction [[Methionine deficiency co-treated with Choline deficiency] results in decreased cholesterol homeostasis], in Liver (PMID 30745416)
- 5-(3-methoxy-5-(4-methoxystyryl)phenoxy)-2,2-dimethylpentanoic acid analog inhibits the reaction [[Methionine deficiency co-treated with Choline deficiency] results in decreased cholesterol homeostasis], in Serum (PMID 30745416)
- 5-(3-methoxy-5-(4-methoxystyryl)phenoxy)-2,2-dimethylpentanoic acid analog inhibits the reaction [[[Methionine deficiency co-treated with Choline deficiency] results in decreased cholesterol homeostasis] which results in decreased abundance of Cholesterol, HDL], in Serum (PMID 30745416)
- 5-(3-methoxy-5-(4-methoxystyryl)phenoxy)-2,2-dimethylpentanoic acid analog inhibits the reaction [[[Methionine deficiency co-treated with Choline deficiency] results in decreased cholesterol homeostasis] which results in increased abundance of Cholesterol], in Liver (PMID 30745416)
- 5-(3-methoxy-5-(4-methoxystyryl)phenoxy)-2,2-dimethylpentanoic acid analog inhibits the reaction [Dietary Fats results in decreased fatty acid homeostasis], in Liver (PMID 30745416)
- 5-(3-methoxy-5-(4-methoxystyryl)phenoxy)-2,2-dimethylpentanoic acid analog inhibits the reaction [[Dietary Fats results in decreased fatty acid homeostasis] which results in increased abundance of Fatty Acids, Nonesterified], in Liver (PMID 30745416)
- 5-(3-methoxy-5-(4-methoxystyryl)phenoxy)-2,2-dimethylpentanoic acid analog inhibits the reaction [[Methionine deficiency co-treated with Choline deficiency] results in decreased fatty acid homeostasis], in Liver (PMID 30745416)
- 5-(3-methoxy-5-(4-methoxystyryl)phenoxy)-2,2-dimethylpentanoic acid analog inhibits the reaction [[[Methionine deficiency co-treated with Choline deficiency] results in decreased fatty acid homeostasis] which results in increased abundance of Fatty Acids, Nonesterified], in Liver (PMID 30745416)
- 5-(3-methoxy-5-(4-methoxystyryl)phenoxy)-2,2-dimethylpentanoic acid analog inhibits the reaction [Dietary Fats results in decreased glucose homeostasis], in Serum (PMID 30745416)
- 5-(3-methoxy-5-(4-methoxystyryl)phenoxy)-2,2-dimethylpentanoic acid analog inhibits the reaction [[Dietary Fats results in decreased glucose homeostasis] which results in increased abundance of Blood Glucose], in Serum (PMID 30745416)
- 5-(3-methoxy-5-(4-methoxystyryl)phenoxy)-2,2-dimethylpentanoic acid analog inhibits the reaction [Dietary Fats results in increased lipid oxidation], in Liver (PMID 30745416)
- 5-(3-methoxy-5-(4-methoxystyryl)phenoxy)-2,2-dimethylpentanoic acid analog inhibits the reaction [[Dietary Fats results in increased lipid oxidation] which results in increased abundance of Lipid Peroxides], in Liver (PMID 30745416)
- 5-(3-methoxy-5-(4-methoxystyryl)phenoxy)-2,2-dimethylpentanoic acid analog inhibits the reaction [[Methionine deficiency co-treated with Choline deficiency] results in increased lipid oxidation], in Liver (PMID 30745416)
- 5-(3-methoxy-5-(4-methoxystyryl)phenoxy)-2,2-dimethylpentanoic acid analog inhibits the reaction [[[Methionine deficiency co-treated with Choline deficiency] results in increased lipid oxidation] which results in increased abundance of Lipid Peroxides], in Liver (PMID 30745416)
- 5-(3-methoxy-5-(4-methoxystyryl)phenoxy)-2,2-dimethylpentanoic acid analog inhibits the reaction [Dietary Fats results in increased positive regulation of insulin secretion], in Serum (PMID 30745416)
- 5-(3-methoxy-5-(4-methoxystyryl)phenoxy)-2,2-dimethylpentanoic acid analog inhibits the reaction [Dietary Fats results in decreased triglyceride homeostasis], in Liver (PMID 30745416)
- 5-(3-methoxy-5-(4-methoxystyryl)phenoxy)-2,2-dimethylpentanoic acid analog inhibits the reaction [Dietary Fats results in decreased triglyceride homeostasis], in Serum (PMID 30745416)
- 5-(3-methoxy-5-(4-methoxystyryl)phenoxy)-2,2-dimethylpentanoic acid analog inhibits the reaction [[Dietary Fats results in decreased triglyceride homeostasis] which results in increased abundance of Triglycerides], in Liver (PMID 30745416)
- 5-(3-methoxy-5-(4-methoxystyryl)phenoxy)-2,2-dimethylpentanoic acid analog inhibits the reaction [[Dietary Fats results in decreased triglyceride homeostasis] which results in increased abundance of Triglycerides], in Serum (PMID 30745416)
- 5-(3-methoxy-5-(4-methoxystyryl)phenoxy)-2,2-dimethylpentanoic acid analog inhibits the reaction [[Methionine deficiency co-treated with Choline deficiency] results in decreased triglyceride homeostasis], in Liver (PMID 30745416)
- 5-(3-methoxy-5-(4-methoxystyryl)phenoxy)-2,2-dimethylpentanoic acid analog inhibits the reaction [[[Methionine deficiency co-treated with Choline deficiency] results in decreased triglyceride homeostasis] which results in increased abundance of Triglycerides], in Liver (PMID 30745416)
